Pathway figure: Integrating Constitutive Gene Expression and Chemoactivity: Mining the NCI60 Anticancer Screen
Paper: Integrating Constitutive Gene Expression and Chemoactivity: Mining the NCI60 Anticancer Screen. David G. Covell. PLoS One. 2012;7(10):e44631. PMC3462800, F1

Caption: For each pathway, P, select genes in P (ovals at left) and not in P (squares in middle). Calculate a Pearson correlation coefficient between all gene expressions and each SOM GI50 profile (designated as ‘drug’ in the central square). Use a Kruskal-Wallis(K-W) statistic to determine if the rankings of the pathway genes (ovals at left) versus non-pathway genes (squares in the middle) are significantly skewed towards extreme values. The H-score for each pathway is derived from the K-W statistic. Cases where the average of correlations associated with pathway genes is greater than the average of correlations for non-pathway genes characterize positive H-scores. Positive and significant (p<0.05) H-scores reflect pathways with coordinated (as opposed to random) gene expression-chemoactivity correlations. H-scores for each pathway (n = 2160) are determined for all SOM GI50 profiles (n = 1998).
